Cndp2: innate immunity interactions
Curated in InnateDB. Organism: Mus musculus.

- Cleavage reaction involving Cndp2 and Flg (protein cleavage; Cndp2 as enzyme, Flg as enzyme target). cleavage assay, PMID 7499312